alpha-linolenoyl-CoA,ferrocytochrome b5:oxygen oxidoreductase (6,7 cis-dehydrogenating)
KEGG reaction R07933

[Equation]
(9Z,12Z,15Z)-Octadecatrienoyl-CoA + 2 Ferrocytochrome b5 + Oxygen + 2 H+ <=> (6Z,9Z,12Z,15Z)-Octadecatetraenoyl-CoA + 2 Ferricytochrome b5 + 2 H2O

[Compounds]
* H2O (C00001, H2O)
* Oxygen (C00007, O2)
* H+ (C00080, H)
* Ferricytochrome b5 (C00996)
* Ferrocytochrome b5 (C00999)
* (9Z,12Z,15Z)-Octadecatrienoyl-CoA (C16162, C39H64N7O17P3S)
* (6Z,9Z,12Z,15Z)-Octadecatetraenoyl-CoA (C16163, C39H62N7O17P3S)

[Substrate-product pairs]
* (9Z,12Z,15Z)-Octadecatrienoyl-CoA / (6Z,9Z,12Z,15Z)-Octadecatetraenoyl-CoA (RC00917)

[Pathways]
* Biosynthesis of unsaturated fatty acids (map01040)
* Fatty acid metabolism (map01212)

[Enzymes]
* 1.14.99.26 2-hydroxypyridine 5-monooxygenase (EC 1.14.19.3)

[Orthologs]
* acyl-CoA 6-desaturase (Delta-6 desaturase) (FADS2, K10226): human FADS2

[Cross-references]
* RHEA: 47147
